Pathway: heme A biosynthesis
Organism: Maricaulis maris (strain MCS10) (Caulobacter maris)

Class: Porphyrin-containing compound metabolism

Sub-pathway: heme A from heme O
Step 1 of 1: Heme A synthase, gene ctaA (Mmar10_1519), UniProt Q0APH6, EC 1.17.99.9
  Fe(II)-heme o + 2 A + H2O => Fe(II)-heme a + 2 AH2 [RHEA:63388]
  Cofactors: heme b
  Location: Cell membrane; Multi-pass membrane protein
  Evidence for the pathway: by sequence model
